SynGO synapse annotation of Glra1
GO-CAM causal activity model. Organism: Mus musculus.
Rationale: Shaky mice have spontaneous mutation of the GLRA1 coding sequence. The Shaky GLRA1 has defective trafficking to postsynapses and displays problems with glycinergic (blocked by strychnine in WT animals) postsynaptic responses in PreBötC neurons.. Experimental description: "Shaky mice have impaired glycinergic synaptic transmission in PreBötC neurons. "

Annotated activities:
1. transmitter-gated monoatomic ion channel activity involved in regulation of postsynaptic membrane potential, enabled by Glra1 [knockout, patch-clamp recording: PMID 28724750]
   occurs in: glycinergic synapse (part of medulla oblongata) [PMID 28724750]

Gene products: Glra1